ITSN1 (intersectin 1)
Homo sapiens, PhosphoSitePlus regulatory sites

Protein type: Adaptor/scaffold; Calcium-binding; GEF; GEF, Rac/Rho
UniProt: Q15811

Modified sites with a known effect (2):
- T832 phosphorylation: PKLALREtPAPLAVT | domain INTAP | function: molecular association, regulation; intracellular localization | protein binding: SYN1 (induced) | note: presynaptic nanoscale distribution of synapsin I | PMID 29078407
- T839 phosphorylation: TPAPLAVtSSEPSTT | domain INTAP | function: molecular association, regulation; intracellular localization | protein binding: SYN1 (induced) | note: presynaptic nanoscale distribution of synapsin I | PMID 29078407
